S-Succinyldihydrolipoamide (cpd00860) in ModelSEED biochemistry

formula C12H20NO4S2, charge -1, mass 306.0; SMILES NC(=O)CCCC[C@@H](CCS)SC(=O)CCC(=O)[O-]; InChIKey RJCJWONCSKSHES-VIFPVBQESA-M

Synonyms: S-succinyl-dihydrolipoamide

KEGG C01169; MetaCyc CPD0-341; BiGG sdhlam

Formed in:
- 2-Oxoglutarate + H+ + Lipoamide <=> CO2 + S-Succinyldihydrolipoamide (rxn01243, EC 1.2.4.2)
- Succinyl-CoA + Dihydrolipoamide <=> CoA + S-Succinyldihydrolipoamide (rxn01872, EC 2.3.1.61)
- Lipoamide + 3-Carboxy-1-hydroxypropyl-ThPP <=> TPP + S-Succinyldihydrolipoamide (rxn02376, EC 1.2.4.2)